# Cytosol;Primary cilium;Primary cilium transition zone
Organism: Homo sapiens
Source: HPA subcellular, additional location

Members (5):
1. ACTN1, ACTN2, ACTN3, ACTN4, TUBGCP5